A KEGG ortholog group

Pathways
  Toxoplasmosis (map05145)

Name of this ortholog: major surface antigen
KEGG ortholog K14143
Symbol: SAG
